(2S,5S)-trans-Carboxymethylproline (cpd17500) in ModelSEED biochemistry

formula C7H10NO4, charge -1; SMILES O=C([O-])C[C@@H]1CC[C@@H](C(=O)[O-])[NH2+]1; InChIKey LIZWYFXJOOUDNV-WHFBIAKZSA-M

Synonyms: (2S,5S)-5-carboxymethyl proline; (2S,5S)-carboxymethylproline; (2S,5S)-5-(carboxylatomethyl)pyrrolidinium-2-carboxylate; (2S,5S)-5-Carboxymethylproline; (2S,5S)-5-carboxymethylproline; (2S,5S)-5-carboxymethylproline(1-); (5S-carboxymethyl)-S-proline

KEGG C17366; MetaCyc CPD-9369; ChEBI 73962

Formed in:
- H2O + H+ + Malonyl-CoA + 1-Pyrroline-5-carboxylate => CoA + CO2 + (2S,5S)-trans-Carboxymethylproline (rxn25258, EC 2.3.1.226)
Consumed in:
- ATP + (2S,5S)-trans-Carboxymethylproline => PPi + AMP + H+ + (3S,5S)-Carbapenam-3-carboxylate (rxn25259, EC 6.3.3.6)